regulation of target gene expression by AP-1 ( IL-1 signaling pathway (through JNK cascade) )

Organism: Homo sapiens
Source: INOH (Pathway Commons 12) MI0013376

References, PMID: 14665666, 12620219

Steps in order:

1. Binding
Equation: c-JUN_p {phosphorylated at 73, phosphorylated at 63} + NFkB (p65:p50) + target gene {form 1} -> c-jun:target gene complex {form 1} + NFkB:cytokine gene complex
Location: nucleus
Where:
  c-JUN_p: any of JUN
  NFkB (p65:p50) = complex of p65, p50
  p65: any of RELA
  p50: any of NFKB1
  target gene {form 1} = complex of NF-kappaB binding sequence (IGS_0000010) (DNA), coding region (IMR_0100839) (DNA), TRE/AP-1 element (IGS_0000011) (DNA)
  c-jun:target gene complex {form 1} = complex of target gene {form 1}, c-JUN_p {phosphorylated at 73, phosphorylated at 63}
  NFkB:cytokine gene complex = complex of target gene {form 1}, NFkB (p65:p50)
References, PMID: 14665666, 12217523, 12620219, 9069263
Follows, from another pathway: JNK cascade ( IL-1 signaling pathway (through JNK cascade) )
Followed by: step 2

2. Transcription
Template: coding region (IMR_0100839) (DNA)
Product: transcript (IGS_0000037) (RNA)
Location: nucleus
References, PMID: 14665666, 12217523, 12620219

Participating genes (7): IGS_0000010, IGS_0000011, IGS_0000037, IMR_0100839, JUN, NFKB1, RELA